Organism: Oceanobacillus iheyensis (strain DSM 14371 / CIP 107618 / JCM 11309 / KCTC 3954 / HTE831)

Member: Bifunctional protein FolD, gene folD (OB1880), UniProt Q8EQ43, EC 1.5.1.5, 3.5.4.9
  (6R)-5,10-methylene-5,6,7,8-tetrahydrofolate + NADP(+) = (6R)-5,10-methenyltetrahydrofolate + NADPH [RHEA:22812]
  (6R)-5,10-methenyltetrahydrofolate + H2O = (6R)-10-formyltetrahydrofolate + H(+) [RHEA:23700]
  Function: Catalyzes the oxidation of 5,10-methylenetetrahydrofolate to 5,10-methenyltetrahydrofolate and then the hydrolysis of 5,10-methenyltetrahydrofolate to 10-formyltetrahydrofolate.
  Evidence for the pathway: by sequence model
Member: Serine hydroxymethyltransferase, gene glyA (OB2985), UniProt Q8EM73, EC 2.1.2.1
  (6R)-5,10-methylene-5,6,7,8-tetrahydrofolate + glycine + H2O = (6S)-5,6,7,8-tetrahydrofolate + L-serine [RHEA:15481]
  Cofactors: pyridoxal 5'-phosphate
  Location: Cytoplasm
  Evidence for the pathway: by sequence model

Pathway: tetrahydrofolate interconversion (one-carbon metabolism) in Oceanobacillus iheyensis (strain DSM 14371 / CIP 107618 / JCM 11309 / KCTC 3954 / HTE831).
